MNXR167608: reaction in the MetaNetX namespace

Reaction: (13Z,16Z,19Z,22Z)-3-oxooctacosatetraenoyl-CoA + H(+) + NADPH = (3R)-hydroxy-(13Z,16Z,19Z,22Z)-octacosatetraenoyl-CoA + NADP(+)
Mass and charge balanced.
Compounds:
- (13Z,16Z,19Z,22Z)-3-oxooctacosatetraenoyl-CoA (MNXM145939; chebi:74283), C49H76N7O18P3S, charge -4, SMILES CCCCC/C=C\C/C=C\C/C=C\C/C=C\CCCCCCCCCC(=O)CC(=O)SCCNC(=O)CCNC(=O)[C@H](O)C(C)(C)COP(=O)([O-])OP(=O)([O-])OC[C@H]1O[C@@H](N2C=NC3=C2N=CN=C3N)[C@H](O)[C@@H]1OP(=O)([O-])[O-]
- H(+) (MNXM1; mnx:PROTON), H, charge 1, SMILES [H+]
- NADPH (MNXM738702; chebi:57783), C21H26N7O17P3, charge -4, SMILES NC(=O)C1=CN([C@@H]2O[C@H](COP(=O)([O-])OP(=O)([O-])OC[C@H]3O[C@@H](N4C=NC5=C4N=CN=C5N)[C@H](OP(=O)([O-])[O-])[C@@H]3O)[C@@H](O)[C@H]2O)C=CC1
- (3R)-hydroxy-(13Z,16Z,19Z,22Z)-octacosatetraenoyl-CoA (MNXM145994; chebi:76422), C49H78N7O18P3S, charge -4, SMILES CCCCC/C=C\C/C=C\C/C=C\C/C=C\CCCCCCCCC[C@@H](O)CC(=O)SCCNC(=O)CCNC(=O)[C@H](O)C(C)(C)COP(=O)([O-])OP(=O)([O-])OC[C@H]1O[C@@H](N2C=NC3=C2N=CN=C3N)[C@H](O)[C@@H]1OP(=O)([O-])[O-]
- NADP(+) (MNXM5; chebi:58349), C21H25N7O17P3, charge -3, SMILES NC(=O)C1=CC=C[N+]([C@@H]2O[C@H](COP(=O)([O-])OP(=O)([O-])OC[C@H]3O[C@@H](N4C=NC5=C4N=CN=C5N)[C@H](OP(=O)([O-])[O-])[C@@H]3O)[C@@H](O)[C@H]2O)=C1

The same reaction in each source database:
- Rhea 39359: (13Z,16Z,19Z,22Z)-3-oxooctacosatetraenoyl-CoA + NADPH + H(+) = (3R)-hydroxy-(13Z,16Z,19Z,22Z)-octacosatetraenoyl-CoA + NADP(+)
